Caption: Schematic overview of the phenylpropanoid pathway in tomato. PAL, phenylalanine-ammonia-lyase; C4H, cinnamate 4-hydroxylase; 4CL, 4-coumarate:CoA ligase; HCT, cinnamoyl-CoA shikimate/quinate transferase; C3H, p-coumaroyl ester 3-hydroxylase; HQT, hydroxycinnamoyl-CoA quinate transferase; CHS, chalcone synthase; CHI, chalcone isomerase; F3H, flavanone-3-hydroxylase; F3′H, flavonoid-3′-hydroxylase; FLS, flavonol synthase; 3GT, flavonoid-3-O-glucosyltransferase; RT, flavonoid 3-O-glucoside-rhamnosyltransferase; F3′5′H, flavonoid-3′-5′-hydroxylase; DFR, dihydroflavonol reductase; ANS, anthocyanidin synthase; AAC, anthocyanin acyltransferase; 5GT, flavonoid 5-glucosyltransferase.
Paper: Metabolic and Molecular Changes of the Phenylpropanoid Pathway in Tomato (Solanum lycopersicum) Lines Carrying Different Solanum pennellii Wild Chromosomal Regions. Maria Manuela Rigano, et al. Front Plant Sci. 2016;7:1484. PMC5047917, F1
Pathway figure: Schematic overview of the phenylpropanoid pathway in tomato
